Representation of NF1 interactions with the Ras and PI3K pathways
Tumor microenvironment and neurofibromatosis type I: connecting the GAPs. LQ Le, et al. Oncogene. ;26(32):4609-4616. PMC2760340, F2

Representation of NF1 interactions with the Ras and PI3K pathways. NF1 constrains Ras activity in the normal cell. Therefore, loss of NF1 expression leads to elevated Ras activity, dysregulated cell growth and tumorigenesis. NF1 may also associate with microtubules and modulate the cAMP-PKA signaling pathway.

Possible Homo sapiens genes, matched automatically to the figure's text: NF1, PTEN, MTOR, GRB2
Possible Mus musculus genes, matched automatically to the figure's text: Nf1, ras, Pten, Mtor, Grb2
